Advances in synthetic biology for engineering methylotrophic microbial cell factories
Advances in synthetic biology for engineering methylotrophic microbial cell factories. Liang Guo, et al. J Bacteriol. 2026 Mar;208(3). PMC13001265, F1

Overview of the native methanol assimilation pathway in methylotrophs, including the ribulose monophosphate (RuMP) cycle (purple), xylulose monophosphate pathway (XuMP) cycle (yellow), reductive acetyl-CoA (rAcCoA) pathway (pink), reductive glycine (rGlyP) pathway (green), and serine cycle (red). Solid arrows represent single-step reactions; dashed arrows represent multi-step conversions. Abbreviations: H6P: hexulose-6-phosphate; F6P: fructose-6-phosphate; F1,6P2: fructose-1,6-bisphosphate; DHAP: dihydroxyacetone phosphate; S1,7P2: sedoheptulose-1,7-bisphosphate; S7P: sedoheptulose-7-phosphate; R5P: ribose-5-phosphate; Ru5P: ribulose-5-phosphate; methylene-THF: 5,10-methylenetetrahydrofolate; methyl-THF: 2-methyltetrahydrofuran; Xu5P: xylulose-5-phosphate; DHA: dihydroxyacetone; HDY: hydroxypyruvate; PGA: 2-phosphoglycerate; PEP: phosphoenolpyruvate; OAA: oxaloacetate; MAL: malate; GLX: glyoxylate; Phi: phosphohexose isomerase; Pfk: 6-phosphofructokinase; Fba: fructose bisphosphate aldolase/sedoheptulose-bisphosphate aldolase; Glpx, bifunctional fructose bisphosphatase/sedoheptulose bisphosphatase; Tkt: transketolase; Rki: ribose-5-phosphate ketol-isomerase; Hps: hexulose-6-phosphate synthase; Das: dihydroxyacetone synthase; Dak: dihydroxyacetone kinase; shb 17: sedoheptulose bisphosphatase; Rpe: ribulose-phosphate 3-epimerase; GlyA: serine hydroxymethyltransferase; Sgt: serine glyoxylate aminotransferase; Hpr: hydroxypyruvate reductase; GK: glycerate kinase; Eno: enolase; Ppc: phosphoenolpyruvate carboxylase; Madh: malate dehydrogenase; Mcl: malyl-CoA lyase

Candidate Homo sapiens genes, from OCR of the figure and alias matching: TKT, RPE, MAL, HPR, SHB
